Reaction: H(+) + leukoaminochrome = dopamine quinone
Mass and charge balanced.
Compounds:
- H(+) (MNXM1; mnx:PROTON), H, charge 1, SMILES [H+]
- leukoaminochrome (MNXM741777; chebi:74683), C8H9NO2, charge 0, SMILES OC1=CC2=C(C=C1O)NCC2
- dopamine quinone (MNXM5727; chebi:167191), C8H10NO2, charge 1, SMILES [NH3+]CCC1=CC(=O)C(=O)C=C1

The same reaction in each source database:
- BiGG: H+ + Leukoaminochrome = Dopamine o-quinone
- KEGG: Dopamine quinone <=> 2-Descarboxy-cyclo-dopa
- ModelSEED: Dopamine quinone = H+ + 5,6-Indolinediol
- VMH: dopamine o-quinone => h + leukoaminochrome

Names: Dopamine O-Quinone Cyclization; R08833

Source identifiers: BiGG DOPACCL, KEGG R08833, ModelSEED rxn15812, VMH DOPACCL
MetaNetX MNXR112327
